FCER1A: innate immunity interactions
Curated in InnateDB. Organism: Homo sapiens.

Complex of 3 interactors (physical association). x-ray crystallography, PMID 10917520
Complex of 3 interactors (physical interaction). anti tag coimmunoprecipitation, PMID 15845448; anti bait coimmunoprecipitation, PMID 15642744
FCER1A physically interacts with IGHE (physical interaction). x-ray crystallography, PMID 10917520; x-ray crystallography, PMID 11531339
GATA1 interacts with FCER1A (physical association). chromatin immunoprecipitation assay, mast cell, leukemia cell line, PMID 24639354
GATA1 interacts with FCER1A (physical association; FCER1A dna). chromatin immunoprecipitation assay, mast cell, peripheral blood, PMID 24639354
GATA2 interacts with FCER1A (physical association). chromatin immunoprecipitation assay, mast cell, leukemia cell line, PMID 24639354
GATA2 interacts with FCER1A (physical association; FCER1A dna). chromatin immunoprecipitation assay, mast cell, peripheral blood, PMID 24639354
SPI1 interacts with FCER1A (physical association). chromatin immunoprecipitation assay, mast cell, leukemia cell line, PMID 24639354
SPI1 interacts with FCER1A (physical association; FCER1A dna). unspecified method, PMID 12646639; chromatin immunoprecipitation assay, mast cell, peripheral blood, PMID 24639354